Automatic matches of the figure's words to Homo sapiens gene names (unchecked): VEGFD, VEGFB, PGF, VEGFA, VEGFC, ARID1A, FLT1, FLT4, KDR, TEK

Caption: Angiopoietin-2-mediated vascular sprouting in hepatocellular carcinoma. Vascular remodeling is crucial for the growth and progression of hepatocellular carcinoma (HCC) [,]. The formation of new blood vessels is induced by the angiogenic switch, which implies an intratumoral balance shift in favor of proangiogenic factors, including vascular endothelial growth factor (VEGF) and angiopoietin (Ang)-2 [,,,]. Overexpression of Ang-2 may be mediated by hypoxia [], VEGF overexpression [], cyclooxygenase (COX)-2 overexpression [] and AT-rich interactive domain-containing protein 1A (Arid1a) deficiency [], among others, and alters the quantitative balance between Ang-1 and Ang-2 expression in favor of Ang-2 []. Subsequent interaction with its receptor, tyrosine kinase with immunoglobulin (Ig) and epidermal growth factor (EGF) homology domains 2 (Tie2), which are predominantly expressed on the surface of endothelial cells, result in vessel destabilization and, thereby, facilitates other proangiogenic factors, including VEGF, to induce vascular sprouting [,]. Ang-2 is thus dependent on VEGF/VEGF receptor (VEGFR) signaling to exert its effect on HCC angiogenesis and progression []. Despite the complexity of Ang-2-mediated HCC neovascularization, Ang-2 could potentially serve as a circulating or tissue biomarker for HCC, and therapeutic opportunities lie in direct or indirect targeting of this Ang-2/Tie2 signaling pathway. This figure was created with BioRender.com.
Paper: The Angiopoietin/Tie2 Pathway in Hepatocellular Carcinoma. Bart Vanderborght, et al. Cells. 2020 Nov;9(11):2382. PMC7693961, F1
Pathway figure: Angiopoietin-2-mediated vascular sprouting in hepatocellular carcinoma
